Operon: umuDC
Species: Escherichia coli K-12 MG1655
Database: RegulonDB 14.5
Location: 1230767-1232454, forward strand
Promoter sequences: the transcription start is the capital letter

Genes in order:
1. umuD (b1183): DNA polymerase V protein UmuD
2. umuC (b1184): DNA polymerase V catalytic protein

Transcription units:
- umuD, umuC, from promoter umuDp (sigma70), start -29 from umuD, sequence gacaaatattgatagcctgaatcagtattgatctgctggcaagaacagactactgtatatAaaaacagtataacttcaggc; repressed by LexA. Strong evidence, PMID 10760155, 8755866.
